Pathway figure: Age-Dependent Sensitivity to the Neurotoxic Environmental Metabolite, 1,2-Diacetylbenzene
Paper: Age-Dependent Sensitivity to the Neurotoxic Environmental Metabolite, 1,2-Diacetylbenzene. Ngoc Minh Hong Hoang, et al. Biomol Ther (Seoul). 2021 Jul 1;29(4):399-409. PMC8255141, F4
Automatic matches of the figure's words to Homo sapiens gene names (unchecked): TREM1, CASP1, CASP5, IL1B, TLR4, MYD88, TNF, TREML1

Caption: Influences of DAB or LPS on the TREM1 signaling pathway. DAB/LPS activates TREM1 and initiates the classical pathway of complement activation. TREM1 interacts with DAP-12, activates inflammasome Casp1 and Casp5, and induces IL-1β. The activations of TLR4 and complementary components (e.g., C3a and C5a) enhance MYD88 and NF-κB. Consequently, pro-inflammatory response induces the nuclear transcriptions of cytokines, chemokines, and cell surface molecules.
